# Syngamosis
KEGG disease H02406
Category: Parasitic infectious disease

Syngamosis is a quite rare infectious disease caused by nematodes of the genus Mammomonogamus. Mammomonogamus laryngeus is the most common agent of human syngamosis. It was first demonstrated in 1899. Transmission is by ingestion of infective larvae.

Pathogens:
* Mammomonogamus laryngeus

Classification:
* Human diseases in ICD-11 classification > 01 Certain infectious or parasitic diseases > Parasitic diseases > Helminthiases > Diseases due to nematodes > 1F6C  Syngamosis
* Genome-based classification of infectious diseases > Parasitic infections (animals) > Infections caused by nematodes

Cross-references:
* ICD-11: 1F6C

References:
* Nosanchuk JS et al. Case report of and description of parasite in Mammomonogamus laryngeus (human syngamosis) infection. J Clin Microbiol 33:998-1000 (1995) PMID:7790476
* de Lara Tde A et al. Human syngamosis. Two cases of chronic cough caused by Mammomonogamus laryngeus. Chest 103:264-5 (1993) PMID:8417893
* Pulcherio JO et al. Human syngamosis as an uncommon cause of chronic cough. Int Arch Otorhinolaryngol 17:413-4 (2013) doi:10.1055/s-0033-1351680
